Regulated entity: KMT2C
Type: protein
Organism: Homo sapiens
Identifier: Q8NEZ4
Protein name: Histone-lysine N-methyltransferase 2C

Curated causal relations that act on it:
Ub:E2 (complex: E2 conjugating enzyme, Ubiquitin) up-regulates the activity of KMT2C by ubiquitination.
  Evidence (PMID 34199813; Homo sapiens): The ubiquitination process is mediated sequentially by three classes of enzymes consisting of a Ub-activating enzyme E1, a Ub-conjugating enzyme E2, and a Ub ligase E3. Ub is first activated by E1 in an adenosine 5′-triphosphate (ATP)-dependent manner t